Causal activity model. Organism: Danio rerio.

1. activity of tlr4al [genetic interaction: PMID 41383593]
   is causally upstream of or within response to nickel cation [genetic interaction: PMID 41383593]
2. activity of tlr4al [genetic interaction: PMID 41383593]
   is causally upstream of or within response to platinum ion [genetic interaction: PMID 41383593]
3. activity of tlr4ba [genetic interaction: PMID 41383593]
   is causally upstream of or within response to nickel cation [genetic interaction: PMID 41383593]
4. activity of tlr4ba [genetic interaction: PMID 41383593]
   is causally upstream of or within response to platinum ion [genetic interaction: PMID 41383593]
5. activity of tlr4bb [genetic interaction: PMID 41383593]
   is causally upstream of or within response to nickel cation [genetic interaction: PMID 41383593]
6. activity of tlr4bb [genetic interaction: PMID 41383593]
   is causally upstream of or within response to platinum ion [genetic interaction: PMID 41383593]

Gene products: tlr4al, tlr4ba, tlr4bb

Model: Response to nickel cation enabled by tlr4al, tlr4ba, and tlr4bb Drer